Organism: Danio rerio

Components:
cep192 (UniProt A0A8M3AT73)
plk4 (Serine/threonine-protein kinase PLK4, UniProt Q7ZVS3)

Evidence: biological system reconstruction evidence based on inference from background scientific knowledge used in manual assertion (ECO:0005547)

Complex: CEP192-PLK4 complex
Complex Portal accession: CPX-1300

A protein complex essential for centriole biogenesis; temporarily part of the procentriole to which it recruits further proteins involved in procentriole formation. PLK4 is snatched away from CEP192 (A0A0R4IEX1) by CEP152 forming CEP152-PLK4 complex (CPX-1301). Impairment of centriole duplication eventually leads to impaired spindle formation and mitosis which is linked to tumorigenesis.

Properties: PLK4 interacts with CEP192 through the CPB domain (also called cryptic polo box). Complex forms a loose 58mer around the outside of the growing procentriole.

Gene Ontology: procentriole replication complex (GO:0120099); procentriole (GO:0120098); centriole replication (GO:0007099)